# KDSR, 3-ketodihydrosphingosine reductase (Homo sapiens)

Lipid-related gene in the LIPID MAPS Proteome Database (LMP001250). Gene ID 2531. UniProt Q06136.

Synonyms: DHSR; FVT1; SDR35C1
Alternate names: 3-ketodihydrosphingosine reductase; FVT-1; KDS reductase; 3-dehydrosphinganine reductase; follicular variant translocation protein 1; follicular lymphoma variant translocation 1; short chain dehydrogenase/reductase family 35C, member 1
Map Location: 18q21.3
EC Number: 1.1.1.102
Summary: The protein encoded by this gene catalyzes the reduction of 3-ketodihydrosphingosine to dihydrosphingosine. The putative active site residues of the encoded protein are found on the cytosolic side of the endoplasmic reticulum membrane. A chromosomal rearrangement involving this gene is a cause of follicular lymphoma, also known as type II chronic lymphatic leukemia. The mutation of a conserved residue in the bovine ortholog causes spinal muscular atrophy. [provided by RefSeq, Jul 2008]
Catalytic Activity: Sphinganine + NADP(+) = 3-dehydrosphinganine + NADPH.
Disease: Note=A chromosomal aberration involving KDSR is a cause of follicular lymphoma; also known as type II chronic lymphatic leukemia. Translocation t(2;18)(p11;q21) with a Ig J kappa chain region.
Function: Catalyzes the reduction of 3-ketodihydrosphingosine (KDS) to dihydrosphingosine (DHS).
Pathway: Lipid metabolism; sphingolipid metabolism.
Similarity: Belongs to the short-chain dehydrogenases/reductases (SDR) family.
Subcellular Location: Endoplasmic reticulum membrane ; Multi-pass membrane protein .
Tissue Specificity: Expressed in all tissues examined. Highest expression in placenta. High expression in lung, kidney, stomach and small intestine, low expression in heart, spleen and skeletal muscle. Weakly expressed in normal hematopoietic tissues. Higher expression in some T-cell malignancies and PHA-stimulated lymphocytes.
BioCyc pathways: ceramide biosynthesis
Reactome pathways: Sphingolipid de novo biosynthesis
GO function: 3-dehydrosphinganine reductase activity (IDA)
GO process: 3-keto-sphinganine metabolic process (IDA); small molecule metabolic process (TAS); sphingolipid biosynthetic process (TAS); sphingolipid metabolic process (TAS)
GO component: endoplasmic reticulum (IDA); endoplasmic reticulum membrane (TAS); extracellular space (TAS); integral component of membrane (IEA); membrane (IDA)
Domains: Glucose/ribitol dehydrogenase; NAD(P)-binding domain; Short-chain dehydrogenase/reductase SDR; Short-chain dehydrogenase/reductase, conserved site